Drug: Ergometrine (INN)
KEGG drug D07905

Properties:
* Formula: C19H23N3O2
* Exact mass: 325.1790
* Mol weight: 325.40
* Source: Claviceps purpurea

Efficacy:
* Hemostatic, Oxytocic

Targets:
* ADRA1
* ADRA2

Pathways of the targets:
* Calcium signaling pathway (hsa04020)
* cGMP-PKG signaling pathway (hsa04022)
* Neuroactive ligand-receptor interaction (hsa04080)
* Vascular smooth muscle contraction (hsa04270)

Metabolism:
* Enzyme: CYP3A4

Class:
* Neuropsychiatric agent
* DG01964  Ergot alkaloid
* Metabolizing enzyme substrate
* DG01633  CYP3A/CYP3A4 substrate
* DG02913  CYP3A4 substrate

Classification:
* Anatomical Therapeutic Chemical (ATC) classification > G GENITO URINARY SYSTEM AND SEX HORMONES > G02 OTHER GYNECOLOGICALS > G02A UTEROTONICS > G02AB Ergot alkaloids > G02AB03 Ergometrine
* Drug groups > Neuropsychiatric agent > DG01964  Ergot alkaloid > DG00446  Ergometrine
* Drug groups > Metabolizing enzyme substrate > DG01633  CYP3A/CYP3A4 substrate > DG02913  CYP3A4 substrate > DG00446  Ergometrine
* Target-based classification of drugs > G Protein-coupled receptors > Rhodopsin family > Adrenaline > ADRA1
* Target-based classification of drugs > G Protein-coupled receptors > Rhodopsin family > Adrenaline > ADRA2
* Drug metabolizing enzymes and transporters [br08309.html] > Drug metabolizing enzymes

Comment:
* Ergot alkaloid
* Same as: C07543
* ATC code: G02AB03
* Chemical structure group: DG00446

Cross-references:
* CAS: 60-79-7
* PubChem: 96024601
* ChEBI: 4822
* LigandBox: D07905
* J-GLOBAL: J4.806B
